Possible Homo sapiens genes, matched automatically to the figure's text: BCR, JAK2, GRB2, GAB2, MTOR, SMO, SIRT1, GLI1, BCL2

Caption: Schematic representation of the BCR-ABL1 signaling pathways targeted by non ABL-directed inhibitors. FT-Is (a) and mTOR-Is (b) inhibit RAS and mTOR activation resulting in cell proliferation arrest; Smo-As (c) inhibit the Hedgeohg signaling and reduce self-renewal, survival and cell proliferation; JAK-Is (d) suppress JAK2/STATs pathway reducing cell survival; Hsp-90-Is (e) reduce BCR-ABL1 half-life inducing its degradation; HDAC-Is (f) modify the histone acetylation state regulating gene expression; Sirt-Is (g) suppress the deacetylation activity of SIRT1; BCL2-Is (h) block the pro-survival activity of BCL-2 family members increasing apoptosis; AURK-Is (i) block the mitotic process by inhibiting of AURKs
Paper: Non ABL-directed inhibitors as alternative treatment strategies for chronic myeloid leukemia. Michele Massimino, et al. Mol Cancer. 2018;17:56. PMC5817805, F1
Pathway figure: The BCR-ABL1 signaling pathways targeted by non ABL-directed inhibitors
